Target: DDB1 and CUL4 associated factor 1
Class: enzyme
Family: E3 ubiquitin ligase components
Genes: human DCAF1; mouse Dcaf1; rat Dcaf1

Ligands:
- OICR-8268 (inhibitor, binding; pKd 7.4; human; PMID 36948210)
- YT47R (inhibitor, binding; human; PMID 36170674)
- compound 13 [PMID: 37465299] (inhibitor, binding; pKd 7.5; human; PMID 37465299)